Causal activity model. Organism: Drosophila melanogaster.

1. glycogen phosphorylase activity, enabled by Glyp [PMID 3093145]
   glycogen => alpha-D-glucose 1-phosphate(2-) [DOI:10.1016/0020-1790(85)90032-0, FB:FBrf0042872, FB:FBrf0043990, PMID 3093145]
   occurs in: cytosol [PMID 30918052]
   part of: glycogen catabolic process [PMID 10092506]
   provides input for step 2 (Agl 4-alpha-glucanotransferase activity)

2. 4-alpha-glucanotransferase activity, enabled by Agl [GO_REF:0000024]
   occurs in: cytosol [GO_REF:0000024]
   part of: glycogen catabolic process [PMID 30918052]
   provides input for step 3 (Agl amylo-alpha-1,6-glucosidase activity)

3. amylo-alpha-1,6-glucosidase activity, enabled by Agl [GO_REF:0000024]
   occurs in: cytosol [GO_REF:0000024]
   output: D-glucopyranose [FB:FBrf0255270, GO_REF:0000024]
   part of: glycogen catabolic process [PMID 30918052]
   provides input for step 4 (Glyp glycogen phosphorylase activity)

4. glycogen phosphorylase activity, enabled by Glyp [PMID 3093145]
   occurs in: cytosol [PMID 30918052]
   output: alpha-D-glucose 1-phosphate(2-) [DOI:10.1016/0020-1790(85)90032-0, FB:FBrf0042872, FB:FBrf0043990, PMID 3093145]
   part of: glycogen catabolic process [PMID 10092506]

5. phosphoglucomutase activity, enabled by Pgm1 [PMID 2943269]
   alpha-D-glucose 1-phosphate(2-) + alpha-D-glucose 1-phosphate(2-) => alpha-D-glucose 6-phosphate(2-) [FB:FBrf0043784, FB:FBrf0138411, PMID 11560897, PMID 2943269]
   occurs in: cytosol [GO_REF:0000111]
   part of: glycogen catabolic process [PMID 17159148]

Gene products: Agl, Glyp, Pgm1

Model: Glycogen catabolic process (Dmel)
Copy from glycogen catabolic process (mouse)